Molecular targets of natural product-derived compounds for psoriasis treatment
Natural Product-Derived Compounds Targeting Keratinocytes and Molecular Pathways in Psoriasis Therapeutics. Yu Geon Lee, et al. Int J Mol Sci. 2024 Jun;25(11). PMC11172960, F4

Potential molecular targets of natural product-derived compounds for psoriasis treatment. TNF-α, IL-17A, IL-22, IL-1α, Oncostatin-M, and IFN-γ promote the activation of STAT3, STAT1, TAK1/NF-kB, JNK, AKT, and p38 signaling systems, as well as ROS production. These signaling pathways and ROS production lead to inflammatory responses by increasing the expression or protein levels of NLRP3, caspase-3, caspase-1, and others in keratinocytes. They also contribute to abnormal keratinocyte proliferation by increasing the levels of SKP2, CEBPD, cyclin A, and cyclin D1. Piperine, shikonin, and genistein inhibit STAT3, while glycyrrhizin inhibits STAT3 activity through SIRT1 activation. Kaempferol and cudraxanthone D (Cud D) also inhibit STAT1 activity. Luteolin, genistein, Cud D, and liquirtin inhibit NF-kB transactivity, whereas indirubin inhibits NF-kB signaling by inhibiting TAK1 activity. 3H-1,2-dithiole-3-thione (D3T) and nitidine inhibit the JNK signaling pathway, a member of the MAPK signaling system, and indirubin and paeoniflorin inhibit p38, another signaling pathway. Leucosceptoside A (Leu A) inhibits the PI3K/AKT signaling pathway, while Leu A and kaempferol inhibit ROS overproduction. Furthermore, p53 is known to inhibit excessive keratinocyte proliferation, and nitidine activates the p53 pathway. Sharp arrow (→) indicates activation, and blunt arrow (⊣) indicates inhibition

Candidate Homo sapiens genes, from OCR of the figure and alias matching: SIRT1, STAT3, STAT1, NLRP3, RELA, CCL20, CEBPD, SKP2
